# RNA-binding protein 14
KEGG ortholog K13189
Symbol: RBM14

## Functional classification
* KEGG Orthology (KO) > Brite Hierarchies > Protein families: genetic information processing > Spliceosome
* Spliceosome > Other splicing related proteins > Spliceosome associated proteins (SAPs) > RNA binding proteins (RBPs)

## Genes in model organisms
* Homo sapiens (human): RBM14
* Mus musculus (house mouse): Rbm14
* Rattus norvegicus (rat): Rbm14
* Danio rerio (zebrafish): rbm14b

## References
* Li X et al. Co-activator activator (CoAA) prevents the transcriptional activity of Runt domain transcription factors. J Cell Biochem 108:378-87 (2009) doi:10.1002/jcb.22263
